Curated chemical-gene interactions, Comparative Toxicogenomics Database
Organism: Oreochromis niloticus

The compound results in increased expression of mRNA:
- CD79A, CD79B (PMID 35182770)

Interactions in context:
- the compound inhibits the reaction [cupric oxide results in increased expression of APAF1 mRNA] (PMID 35182770)
- the compound inhibits the reaction [cupric chloride results in increased expression of BAX mRNA] (PMID 35182770)
- the compound inhibits the reaction [cupric oxide results in increased expression of BAX mRNA] (PMID 35182770)
- the compound inhibits the reaction [cupric chloride results in increased expression of CASP3 mRNA] (PMID 35182770)
- the compound inhibits the reaction [cupric oxide results in increased expression of CASP3A mRNA] (PMID 35182770)
- the compound inhibits the reaction [cupric chloride results in increased expression of CASP9 mRNA] (PMID 35182770)
- the compound inhibits the reaction [cupric oxide results in increased expression of CASP9 mRNA] (PMID 35182770)
- the compound inhibits the reaction [cupric chloride results in increased expression of TNFB mRNA] (PMID 35182770)

Effects on cell and tissue processes:
- the compound inhibits the reaction [cupric chloride results in increased glutathione metabolic process], in B-Lymphocytes, Phagocytes (PMID 35182770)
- the compound inhibits the reaction [[cupric chloride results in increased glutathione metabolic process] which results in increased oxidation of Glutathione], in B-Lymphocytes, Phagocytes (PMID 35182770)
- the compound inhibits the reaction [cupric chloride results in increased negative regulation of mitochondrial membrane potential], in B-Lymphocytes, Phagocytes (PMID 35182770)
- the compound inhibits the reaction [cupric oxide results in increased negative regulation of mitochondrial membrane potential], in B-Lymphocytes, Phagocytes (PMID 35182770)
- the compound inhibits the reaction [cupric chloride results in increased negative regulation of phagocytosis], in B-Lymphocytes, Phagocytes (PMID 35182770)
- the compound inhibits the reaction [cupric oxide results in increased negative regulation of phagocytosis], in B-Lymphocytes, Phagocytes (PMID 35182770)
- the compound inhibits the reaction [cupric chloride results in increased positive regulation of apoptotic process], in B-Lymphocytes, Phagocytes (PMID 35182770)
- the compound inhibits the reaction [cupric oxide results in increased positive regulation of apoptotic process], in B-Lymphocytes, Phagocytes (PMID 35182770)
- the compound inhibits the reaction [cupric chloride inhibits the reaction [Lipopolysaccharides results in increased positive regulation of nitric oxide biosynthetic process]], in B-Lymphocytes, Phagocytes (PMID 35182770)
- the compound inhibits the reaction [cupric oxide inhibits the reaction [Lipopolysaccharides results in increased positive regulation of nitric oxide biosynthetic process]], in B-Lymphocytes, Phagocytes (PMID 35182770)
- the compound results in increased positive regulation of phagocytosis, in B-Lymphocytes, Phagocytes (PMID 35182770)

Compound: beta-Glucans (MeSH D047071)
